(S)-allantoin degradation in Acinetobacter baumannii (strain ATCC 17978 / DSM 105126 / CIP 53.77 / LMG 1025 / NCDC KC755 / 5377)

Class: Nitrogen metabolism

Sub-pathway: (S)-ureidoglycolate from allantoate (aminidohydrolase route)
Step 1 of 1: Probable allantoicase, gene alc (A1S_3357), UniProt A3MA02, EC 3.5.3.4
  allantoate + H2O = (S)-ureidoglycolate + urea [RHEA:11016]
  Evidence for the pathway: by sequence model
